MNXR194518: L-kynurenine:glyoxylate aminotransferase (cyclizing)

Reaction: kynurenate + glycine + H2O = glyoxylate + L-kynurenine
Mass and charge balanced.
Compounds:
- kynurenate (MNXM1113; chebi:58454), C10H6NO3, charge -1, SMILES O=C([O-])C1=NC2=C(C=CC=C2)C(O)=C1
- glycine (MNXM29; chebi:57305), C2H5NO2, charge 0, SMILES [NH3+]CC(=O)[O-]
- H2O (WATER; mnx:WATER), H2O, charge 0, SMILES [H]O[H]
- glyoxylate (MNXM69; chebi:36655), C2HO3, charge -1, SMILES O=CC(=O)[O-]
- L-kynurenine (MNXM733142; chebi:57959), C10H12N2O3, charge 0, SMILES NC1=CC=CC=C1C(=O)C[C@H]([NH3+])C(=O)[O-]
EC numbers: 2.6.1.63 (kynurenine--glyoxylate transaminase)

The same reaction in each source database:
- KEGG R12692 (L-kynurenine:glyoxylate aminotransferase (cyclizing)): L-Kynurenine + Glyoxylate <=> 4-Hydroxy-2-quinolinecarboxylic acid + Glycine + H2O
- MetaCyc RXN-21998: L-kynurenine + glyoxylate => kynurenate + glycine + H2O + H+
- Rhea 65896: L-kynurenine + glyoxylate = kynurenate + glycine + H2O
